Pathway figure: Biosynthesis of tetronate RK-682
Paper: In vitro reconstruction of tetronate RK-682 biosynthesis. Yuhui Sun, et al. Nat Chem Biol. 2010 Feb;6(2):99-101. PMC2811812, F1

Caption: Biosynthesis of tetronate RK-682. Proposed biosynthetic pathway to RK-682, based on the results presented here. The Rk enzymes shown as involved at each stage are discussed in the text and in the legend to .
